Reaction: GTP + 2 H2O = 7,8-Dihydroneopterin 3'-triphosphate + formate
Not balanced or not checked.
Compounds:
- GTP (MNXM1103553; chebi:37565), C10H12N5O14P3, charge -4, SMILES NC1=NC2=C(N=CN2[C@@H]2O[C@H](COP(=O)([O-])OP(=O)([O-])OP(=O)([O-])[O-])[C@@H](O)[C@H]2O)C(=O)N1
- H2O (WATER; mnx:WATER), H2O, charge 0, SMILES [H]O[H]
- 7,8-Dihydroneopterin 3'-triphosphate (MNXM1369356; seedM:cpd02978), C9H13N5O13P3, charge -3, SMILES NC1=NC(=O)C2=C(NCC(C(=O)[C@H](O)COP(=O)([O-])OP(=O)([O-])OP(=O)([O-])O)N2)N1
- formate (MNXM39; chebi:15740), CHO2, charge -1, SMILES [H]C(=O)[O-]

The same reaction in each source database:
- ModelSEED: 2 H2O + GTP = Formate + 7,8-Dihydroneopterin 3'-triphosphate

Names: GTP cyclohydrolase I / 2-amino-4-hydroxy-6-hydroxymethyldihydropteridine pyrophosphokinase; gtp cyclohydrolase i; rll_146

Source identifiers: ModelSEED rxn11232
MetaNetX MNXR145138
